Two RNA-binding proteins mediate the sorting of miR223 from mitochondria into exosomes.
Source: Biofactoid, through Pathway Commons. Organism: Homo sapiens.
Pathway Commons derived these pairs by rule from the database's reactions. Any PMIDs belong to those reactions, and may not test the pair.

Binary relations derived from the pathway's reactions:
BAP1 interacts with YBX1 [PMID 35446349].

Genes (2): BAP1, YBX1